MNXR154009: Conversion of 4-hydroxy-atorvastatin-lactone to its acid form in hepatocytes

Reaction: para-hydroxyatorvastatin (MNXM159201) = 4-hydroxy-atorvastatin-lactone / para-hydroxy-atorvastatin lactone (MNXM744449) + H2O (WATER)
Mass and charge balanced.
Compounds:
- para-hydroxyatorvastatin (MNXM159201; chebi:168285), C33H35FN2O6, charge 0, SMILES CC(C)C1=C(C(=O)NC2=CC=C(O)C=C2)C(C2=CC=CC=C2)=C(C2=CC=C(F)C=C2)N1CCC(O)CC(O)CC(=O)O
- 4-hydroxy-atorvastatin-lactone / para-hydroxy-atorvastatin lactone (MNXM744449; biggM:4hatvlac), C33H33FN2O5, charge 0, SMILES CC(C)C1=C(C(=O)NC2=CC=C(O)C=C2)C(C2=CC=CC=C2)=C(C2=CC=C(F)C=C2)N1CCC1CC(O)CC(=O)O1
- H2O (WATER; mnx:WATER), H2O, charge 0, SMILES [H]O[H]

The same reaction in each source database:
- BiGG 4HATVACIDhc (Conversion of 4-hydroxy-atorvastatin-lactone to its acid form in hepatocytes): H+ + 4-hydroxy-atorvastatin-acid / para-hydroxy-atorvastatin acid = H2O H2O + 4-hydroxy-atorvastatin-lactone / para-hydroxy-atorvastatin lactone
- VMH 4HATVACIDhc: Water + 4-hydroxy-atorvastatin-lactone / para-hydroxy-atorvastatin lactone => h + 4-hydroxy-atorvastatin-acid / para-hydroxy-atorvastatin acid
